A compound

## Properties
- Formula: C59H90O8
- Exact mass: 926.6636
- Mol weight: 927.3411

## Classification
- Lipids > PR  Prenol lipids > PR01 Isoprenoids > PR0107 C40 isoprenoids (tetraterpenes)

Name of this compound: Thermozeaxanthin-13
KEGG compound C15956

## Cross-references
- PubChem: 47205269
- ChEBI: 80205
- NIKKAJI: J2.799.758I
